Organism: Homo sapiens
Category: Drug Action

Compounds and other labels in the diagram:
Ciprofloxacin

Pathway: Ciprofloxacin Drug Metabolism Action Pathway (PW144655)